Rienksma2014 - Genome-scale constraint-based metabolic model of M.tuberculosis (BioModels MODEL1411110000): Glycine, serine and threonine metabolism
Organism: Mycobacterium tuberculosis
19 reactions and 24 genes.

- ATP + L-Aspartate => ADP + 4-Phospho-L-aspartate in the cytoplasm. R00480 (EC 2.7.2.4), encoded by Rv3709c.
- H+ + NADPH + 4-Phospho-L-aspartate => Orthophosphate + NADP+ + L-Aspartate 4-semialdehyde in the cytoplasm. R02291 (EC 1.2.1.11), encoded by Rv3708c.
- H+ + NADPH + L-Aspartate 4-semialdehyde => NADP+ + L-Homoserine in the cytoplasm. R01775 (EC 1.1.1.3), encoded by Rv1294.
- ATP + L-Homoserine => ADP + O-Phospho-L-homoserine in the cytoplasm. R01771 (EC 2.7.1.39), encoded by Rv1296.
- H2O + O-Phospho-L-homoserine => Orthophosphate + L-Threonine in the cytoplasm. R01466 (EC 4.2.3.1), encoded by Rv1295.
- NAD+ + L-Threonine => H+ + NADH + L-2-Amino-3-oxobutanoic acid in the cytoplasm. R01465 (EC 1.1.1.103), encoded by Rv2259.
- L-Threonine => 2-Oxobutanoate + NH3 in the cytoplasm. R00996 (EC 4.3.1.19), encoded by Rv1559.
- ATP + D-Glycerate => ADP + 3-Phospho-D-glycerate in the cytoplasm. R01514 (EC 2.7.1.31), encoded by Rv2205c.
- NAD+ + 3-Phospho-D-glycerate => H+ + NADH + 3-Phosphonooxypyruvate in the cytoplasm. R01513 (EC 1.1.1.95), encoded by Rv2996c and Rv0728c.
- L-Glutamate + 3-Phosphonooxypyruvate <=> 2-Oxoglutarate + O-Phospho-L-serine in the cytoplasm. R04173 (EC 2.6.1.52), encoded by Rv0884c.
- H2O + O-Phospho-L-serine => Orthophosphate + L-Serine in the cytoplasm. R00582 (EC 3.1.3.3), encoded by Rv3042c and Rv0505c.
- L-Serine + L-Homocysteine => H2O + L-Cystathionine in the cytoplasm. R01290 (EC 4.2.1.22), encoded by Rv1077.
- L-Serine + Indoleglycerol phosphate => H2O + D-Glyceraldehyde 3-phosphate + L-Tryptophan in the cytoplasm. R02722 (EC 4.2.1.20), encoded by Rv1613 and Rv1612.
- L-Serine => Pyruvate + NH3 in the cytoplasm. R00220 (EC 4.3.1.17), encoded by Rv0069c.
- L-Serine + Tetrahydrofolate <=> H2O + Glycine + 5,10-Methylenetetrahydrofolate in the cytoplasm. R00945 (EC 2.1.2.1), encoded by Rv1093 or Rv0070c.
- Glycine + Lipoylprotein => CO2 + S-Aminomethyldihydrolipoylprotein in the cytoplasm. R03425 (EC 1.4.4.2), encoded by Rv1832.
- Tetrahydrofolate + S-Aminomethyldihydrolipoylprotein => NH3 + 5,10-Methylenetetrahydrofolate + Dihydrolipoylprotein in the cytoplasm. R04125 (EC 2.1.2.10), encoded by Rv2211c and Rv1826.
- NAD+ + Dihydrolipoylprotein <=> H+ + NADH + Lipoylprotein in the cytoplasm. R03815 (EC 1.8.1.4), encoded by Rv3303c.
- L-Serine + CDP-diacylglycerol <=> CMP + Phosphatidylserine in the cytoplasm. R01800 (EC 2.7.8.8), encoded by Rv0436c.

Genes: Rv2996c, Rv0728c, Rv1077, Rv0884c, Rv3042c, Rv0505c, Rv2259, Rv1832, Rv3708c, Rv3709c, Rv1613, Rv1612, Rv2211c, Rv1826, Rv1294, Rv0069c, Rv1295, Rv1296, Rv1093, Rv0070c, Rv1559, Rv3303c, Rv2205c, Rv0436c